A pathway in Homo sapiens.

Steps of the pathway:
- KE41: Inhibition, Bile Salt Export Pump (ABCB11) is linked to [Disorders of bile acid synthesis and biliary transport]
- KE41: Inhibition, Bile Salt Export Pump (ABCB11) is linked to [Enterohepatic circulation of bile acids]
- KE41: Inhibition, Bile Salt Export Pump (ABCB11) -> KE214: Bile accumulation, Pathological condition
- KE214: Bile accumulation, Pathological condition is linked to [Drug induction of bile acid pathway]
- KE214: Bile accumulation, Pathological condition is linked to [Bile acid synthesis and enterohepatic circulation]
- KE214: Bile accumulation, Pathological condition is linked to [Disorders of bile acid synthesis and biliary transport]
- KE214: Bile accumulation, Pathological condition is linked to [Enterohepatic circulation of bile acids]
- KE214: Bile accumulation, Pathological condition -> KE288: Activation of specific nuclear receptors, Transcriptional change
- KE214: Bile accumulation, Pathological condition -> KE1115: Increase, Reactive oxygen species
- KE214: Bile accumulation, Pathological condition -> KE87: Release, Cytokine
- KE288: Activation of specific nuclear receptors, Transcriptional change is linked to [Nuclear receptors meta-pathway]
- KE288: Activation of specific nuclear receptors, Transcriptional change is linked to [Nuclear receptors in lipid metabolism and toxicity]
- KE288: Activation of specific nuclear receptors, Transcriptional change -> KE357: Cholestasis, Pathology
- KE357: Cholestasis, Pathology is linked to [Disorders of bile acid synthesis and biliary transport]
- KE357: Cholestasis, Pathology is linked to [Cholestasis]
- KE1115: Increase, Reactive oxygen species is linked to [Oxidative stress response]
- KE1115: Increase, Reactive oxygen species is linked to [Molecular pathway for oxidative stress]
- KE1115: Increase, Reactive oxygen species -> KE209: Peptide Oxidation
- KE209: Peptide Oxidation is linked to [Oxidative stress response]
- KE209: Peptide Oxidation is linked to [Molecular pathway for oxidative stress]
- KE209: Peptide Oxidation -> KE357: Cholestasis, Pathology
- KE87: Release, Cytokine is linked to [Cytokines and inflammatory response]
- KE87: Release, Cytokine is linked to [Cytokine-cytokine receptor interaction]
- KE87: Release, Cytokine -> KE149: Increase, Inflammation
- KE149: Increase, Inflammation is linked to [Inflammatory response pathway]
- KE149: Increase, Inflammation is linked to [Cytokines and inflammatory response]
- KE149: Increase, Inflammation -> KE357: Cholestasis, Pathology

This is the pathway: Cholestatic liver injury induced by inhibition of the bile salt export pump (ABCB11)
Homo sapiens pathway, WikiPathways WP5647
Classified as: liver disease pathway

Molecular Adverse Outcome Pathway for AOP 27, "Cholestatic Liver Injury induced by Inhibition of the Bile Salt Export Pump (ABCB11)". Key Event nodes and the relationships between them are from AOP-Wiki RDF 97191db (2026-08-01); the green pathway nodes are the molecular pathways mapped to each Key Event and approved in the molAOP Builder (snapshot 2026-08-13).

Linked pathways: Inflammatory response pathway; Nuclear receptors meta-pathway; Cytokines and inflammatory response; Disorders of bile acid synthesis and biliary transport; Cytokine-cytokine receptor interaction; Molecular pathway for oxidative stress; Bile acid synthesis and enterohepatic circulation; Enterohepatic circulation of bile acids; Cholestasis; Oxidative stress response; Drug induction of bile acid pathway; Nuclear receptors in lipid metabolism and toxicity
Notes on components:
- [Inflammatory response pathway]: molAOP Builder mapping: high confidence, other connection; assessment relationship=None, basis=None, specificity=None, coverage=None; approved 2026-04-13T08:09:06.437923
- [Nuclear receptors meta-pathway]: molAOP Builder mapping: high confidence, causative connection; assessment relationship=causative, basis=known, specificity=includes, coverage=complete; approved 2026-07-29T16:51:24.934025
- [Cytokines and inflammatory response]: molAOP Builder mapping: high confidence, other connection; assessment relationship=None, basis=None, specificity=None, coverage=None; approved 2026-03-03T11:59:13.592007
- [Disorders of bile acid synthesis and biliary transport]: molAOP Builder mapping: high confidence, causative connection; assessment relationship=causative, basis=known, specificity=includes, coverage=keysteps; approved 2026-07-29T16:51:24.934670
- [Cytokine-cytokine receptor interaction]: molAOP Builder mapping: high confidence, causative connection; assessment relationship=causative, basis=known, specificity=includes, coverage=keysteps; approved 2026-07-29T16:51:24.934530
- [Molecular pathway for oxidative stress]: molAOP Builder mapping: high confidence, responsive connection; assessment relationship=None, basis=None, specificity=None, coverage=None; approved 2026-03-03T08:48:46.883531
- [Disorders of bile acid synthesis and biliary transport]: molAOP Builder mapping: high confidence, other connection; assessment relationship=bidirectional, basis=known, specificity=includes, coverage=keysteps; approved 2026-07-29T16:51:24.934173
- [Bile acid synthesis and enterohepatic circulation]: molAOP Builder mapping: high confidence, other connection; assessment relationship=bidirectional, basis=likely, specificity=includes, coverage=keysteps; approved 2026-07-29T16:51:24.934246
- [Enterohepatic circulation of bile acids]: molAOP Builder mapping: high confidence, other connection; assessment relationship=bidirectional, basis=likely, specificity=includes, coverage=keysteps; approved 2026-07-29T16:51:24.934095
- [Cholestasis]: molAOP Builder mapping: high confidence, other connection; assessment relationship=bidirectional, basis=known, specificity=includes, coverage=keysteps; approved 2026-07-29T16:51:24.933883
- [Molecular pathway for oxidative stress]: molAOP Builder mapping: high confidence, responsive connection; assessment relationship=responsive, basis=likely, specificity=includes, coverage=keysteps; approved 2026-07-29T16:51:24.934388
- [Oxidative stress response]: molAOP Builder mapping: high confidence, responsive connection; assessment relationship=responsive, basis=known, specificity=includes, coverage=keysteps; approved 2026-07-29T16:51:24.933445
- [Oxidative stress response]: molAOP Builder mapping: high confidence, other connection; assessment relationship=bidirectional, basis=known, specificity=includes, coverage=keysteps; approved 2026-07-29T16:51:24.934460
- [Enterohepatic circulation of bile acids]: molAOP Builder mapping: high confidence, causative connection; assessment relationship=causative, basis=known, specificity=includes, coverage=keysteps; approved 2026-07-29T16:51:24.934600
- [Drug induction of bile acid pathway]: molAOP Builder mapping: high confidence, other connection; assessment relationship=bidirectional, basis=known, specificity=includes, coverage=keysteps; approved 2026-07-29T16:51:24.934317
- [Disorders of bile acid synthesis and biliary transport]: molAOP Builder mapping: medium confidence, undefined connection; assessment relationship=unclear, basis=possible, specificity=includes, coverage=keysteps; approved 2026-07-29T16:51:24.933810
- [Cytokines and inflammatory response]: molAOP Builder mapping: high confidence, responsive connection; assessment relationship=None, basis=None, specificity=None, coverage=None; approved 2025-08-25T09:45:55
- [Nuclear receptors in lipid metabolism and toxicity]: molAOP Builder mapping: high confidence, causative connection; assessment relationship=causative, basis=likely, specificity=includes, coverage=keysteps; approved 2026-07-29T16:51:24.933954
References:
- Martens M et al. (2022) Providing Adverse Outcome Pathways from the AOP-Wiki in a Semantic Web Format to Increase Usability and Accessibility of the Content Appl In Vitro Toxicol. PMID 35388368
- Martens M et al. (2018) Introducing WikiPathways as a Data-Source to Support Adverse Outcome Pathways for Regulatory Risk Assessment of Chemicals and Nanomaterials Front Genet. PMID 30622555